Polypeptide chain elongation in Prochlorococcus marinus (strain NATL2A)

Class: Protein biosynthesis

Member: Elongation factor P, gene efp (PMN2A_1353), UniProt Q46I36
  Location: Cytoplasm
  Function: Involved in peptide bond synthesis. Stimulates efficient translation and peptide-bond synthesis on native or reconstituted 70S ribosomes in vitro. Probably functions indirectly by altering the affinity of the ribosome for aminoacyl-tRNA, thus increasing their reactivity as acceptors for peptidyl transferase.
  Evidence for the pathway: by sequence model
